Caption: Functional role of PR. PR is located in a side route branching from the ajmaline biosynthetic pathway leading to dihydroperaksine and extends the metabolic network of Rauvolfia monoterpenoid indole alkaloids. (STR1, strictosidine synthase, EC 4.3.3.2; PNAE, polyneuridine aldehyde esterase, EC 3.1.1.78; VS, vinorine synthase, EC 2.3.2.160; VH, vinorine hydroxylase, EC 1.14.13.75; CPR, cytochrome P450 reductase; H+ = transformation under acidic conditions).
Paper: Crystal Structure of Perakine Reductase, Founding Member of a Novel Aldo-Keto Reductase (AKR) Subfamily That Undergoes Unique Conformational Changes during NADPH Binding. Lianli Sun, et al. J Biol Chem. 2012 Mar 30;287(14):11213-11221. PMC3322887, F1
Pathway figure: Functional role of PR
